Class: enzyme

Ligands:
AZD9898 (inhibitor, inhibition; pIC50 9.5; human; PMID 31415176)
GJG057 (inhibitor, inhibition, selective; pIC50 7.4; human; PMID 39960261)
TK05 (inhibitor, inhibition, selective; pKi 8.2; human; PMID 26283693)
compound 39 [PMID: 23623673] (inhibitor, inhibition; pIC50 5.5; human; PMID 23623673)
example 36 [WO2016177845] (inhibitor, inhibition; pIC50 8.1; human)

Target: Leukotriene C4 synthase
Family: Leukotriene and lipoxin metabolism
Genes: human LTC4S; mouse Ltc4s; rat Ltc4s